senktide
Rattus norvegicus, Comparative Toxicogenomics Database, MeSH C054724

Interactions in context:
- senktide binds to and results in increased activity of TACR1 protein (PMID 11245602)
